OR5M3 (Homo sapiens): relations recorded in Comparative Toxicogenomics Database

OR5M3 is affected by paracetamol [PMID 26690555].